Moore2023 - Gloeocapsopsis dulcis model  (BioModels MODEL2303050001): Reactions with no subsystem (part 2 of 3)
Organism: Gloeocapsopsis dulcis
373 reactions.

- 2 S-Adenosyl-L-methionine + L-Cysteine + Dethiobiotin => L-Alanine + 2 L-Methionine + BIOT + 2 5'-Deoxyadenosine in the cytosol. biotin synthase (EC 2.8.1.6), no gene assigned.
- ATP + L-Aspartate + [L-4-(L-arginin-2-N-yl)aspartate]3 <=> ADP + Phosphate + H+ + cyanophycin primer-L-aspartate in the cytosol. rxn46365_-_c0_c0 (EC 6.3.2.29), no gene assigned.
- ATP + L-Arginine + cyanophycin primer-L-aspartate <=> ADP + Phosphate + [L-4-(L-arginin-2-N-yl)aspartic acid]n in the cytosol. rxn46344_-_c0_c0 (EC 6.3.2.30), no gene assigned.
- H2O + [L-4-(L-arginin-2-N-yl)aspartic acid]n <=> (2S)-2-{[(3S)-3-azaniumyl-3-carboxylatopropanoyl]amino}-5-{[azaniumyl(imino)methyl]amino}pentanoate in the cytosol. rxn42177_-_c0_c0 (EC 3.4.15.6), no gene assigned.
- 24 UDP-N-acetylglucosamine + Isopentadecanoyllipoteichoic acid (n=24), linked, unsubstituted <=> 24 UDP + Isopentadecanoyllipoteichoic acid (n=24), linked, N-acetyl-D-glucosamine in the cytosol. isopentadecanoyl-lipoteichoic acid synthesis (n=24), linked, N-acetylglucosamine substituted (EC 2.7.8.-), no gene assigned.
- ATP + NH3 + Undecaprenyl-diphospho-N-acetylmuramoyl--N-acetylglucosamine-L-ala-D-glu-meso-2-6-diaminopimeloyl-D-ala-D-ala => ADP + Phosphate + H+ + Undecaprenyl-diphospho-N-acetylmuramoyl-(N-acetylglucosamine)-L-alanyl-D-glutaminyl-meso-2,6-diaminopimeloyl-D-alanyl-D-alanine in the cytosol. Undecaprenyl-diphospho-N-acetylmuramoyl-(N-acetylglucosamine)- (EC 6.3.1.2), no gene assigned.
- NADH + H+ + 13-methyl-trans-tetra-dec-2-enoyl-ACP => NAD + 13-methyl-tetra-decanoyl-ACP in the cytosol. 13-methyl-trans-tetra-dec-2-enoyl-ACP:NAD+ oxidoreductase (A-specific) (EC 1.3.1.0), no gene assigned.
- ATP + Sedoheptulose7-phosphate => ADP + H+ + Sedoheptulose 1,7-bisphosphate in the cytosol. ATP:Sedoheptulose 7-phosphate 1-phosphotransferase (EC 2.7.1.11), no gene assigned.
- ATP + 1,2-Diisotetradecanoyl-sn-glycerol <=> ADP + 1,2-diisotetradecanoyl-sn-glycerol 3-phosphate in the cytosol. isotetradecanoyl-Diacylglycerol kinase (EC 2.7.1.107), no gene assigned.
- CTP + 1,2-diisotetradecanoyl-sn-glycerol 3-phosphate => PPi + H+ + CDP-1,2-diisotetradecanoylglycerol in the cytosol. isotetradecanoyl-phosphatidate cytidylyltransferase (EC 2.7.7.41), no gene assigned.
- NADPH + H+ + 5-methyl-3-oxo-hexanoyl-ACP <=> NADP + 5-methyl-3-hydroxy-hexanoyl-ACP in the cytosol. 5-methyl-3-oxo-hexanoyl-ACP:NADP+ oxidoreductase (EC 1.1.1.0), no gene assigned.
- 5-methyl-3-hydroxy-hexanoyl-ACP <=> H2O + 5-methyl-trans-hex-2-enoyl-ACP in the cytosol. 5-methyl-3-hydroxy-hexanoyl-ACP hydro-lyase (EC 4.2.1.0), no gene assigned.
- NADH + H+ + 5-methyl-trans-hex-2-enoyl-ACP => NAD + 5-methyl-hexanoyl-ACP in the cytosol. 5-methyl-trans-hex-2-enoyl-ACP:NAD+ oxidoreductase (A-specific) (EC 1.3.1.0), no gene assigned.
- NAD + Dihydrolipoamide <=> NADH + H+ + Lipoamide in the cytosol. Dihydrolipoamide:NAD+ oxidoreductase (EC 1.8.1.4), no gene assigned.
- ATP + 1,2-Diacyl-sn-glycerol ditetradec-7-enoyl => ADP + 1,2-ditetradec-7-enoyl-sn-glycerol 3-phosphate in the cytosol. diacylglycerol kinase (n-C14:1) (EC 2.7.1.107), no gene assigned.
- CTP + 1,2-ditetradec-7-enoyl-sn-glycerol 3-phosphate => PPi + H+ + CDP-1,2-ditetradec-7-enoylglycerol in the cytosol. CDP-diacylglycerol synthetase (n-C14:1) (EC 2.7.7.41), no gene assigned.
- 2-Oxobutyrate + 2-Hydroxyethyl-ThPP <=> TPP + 2-Aceto-2-hydroxybutanoate in the cytosol. (S)-2-Aceto-2-hydroxybutanoate pyruvate-lyase (carboxylating) (EC 2.2.1.6), no gene assigned.
- NAD + 4-(Phosphonooxy)-threonine => NADH + CO2 + 3-Amino-2-oxopropyl phosphate in the cytosol. 4-(phosphonooxy)threonine:NAD oxidoreductase (EC 1.1.1.262), no gene assigned.
- NAD + 3-Hydroxyisobutyrate <=> NADH + H+ + 3-Oxo-2-methylpropanoate in the cytosol. 3-Hydroxy-2-methylpropanoate:NAD+ oxidoreductase (EC 1.1.1.31), no gene assigned.
- 2 ADP + 2 Phosphate + Divinyl chlorophyllide a + 2 Oxidized-ferredoxins <=> 2 H2O + 2 ATP + Divinylprotochlorophyllide + 2 Reduced-ferredoxins in the cytosol. rxn45223_-_c0_c0, no gene assigned.
- NADP + Divinyl chlorophyllide a <=> NADPH + H+ + Divinylprotochlorophyllide + hn in the cytosol. rxn46549_-_c0_c0, no gene assigned.
- NADPH + NH3 + tetrahydrodipicolinate + 2 H+ => NADP + meso-2,6-Diaminopimelate in the cytosol. diaminopimelate dehydrogenase, no gene assigned.
- (R)-3-hydroxy-cis-myristol-7-eoyl-[acyl-carrier protein] <=> H2O + trans-3-cis-7-myristoleoyl-[acyl-carrier protein] in the cytosol. 3-hydroxyacyl-[acyl-carrier-protein] dehydratase (n-C14:1) (EC 4.2.1.61), no gene assigned.
- Enterobactin + fe3 => Fe-enterochlin in the extracellular space. enterobactin Fe(III) binding (spontaneous), no gene assigned.
- H2O + 1,6-anhydrous-N-Acetylmuramyl-tripeptide <=> L-alanine-D-glutamate-meso-2,6-diaminoheptanedioate + 1,6-anhydrous-N-Acetylmuramate in the cytosol. anhydrous-N-Acetylmuramyl-tripeptide amidase, no gene assigned.
- H2O + N-Acetyl-D-glucosamine(anhydrous)N-Acetylmuramyl-tripeptide <=> L-alanine-D-glutamate-meso-2,6-diaminoheptanedioate + N-Acetyl-D-glucosamine(anhydrous)N-Acetylmuramic acid in the cytosol. N-Acetyl-D-glucosamine(anhydrous)N-Acetylmuramyl-tripeptide amidase, no gene assigned.
- H2O + N-Acetyl-D-glucosamine(anhydrous)N-Acetylmuramyl-tetrapeptide <=> L-alanine-D-glutamate-meso-2,6-diaminoheptanedioate-D-alanine + N-Acetyl-D-glucosamine(anhydrous)N-Acetylmuramic acid in the cytosol. N-Acetyl-D-glucosamine(anhydrous)N-Acetylmuramyl-tetrapeptide amidase, no gene assigned.
- H2O + 1,6-anhydrous-N-Acetylmuramyl-tetrapeptide <=> L-alanine-D-glutamate-meso-2,6-diaminoheptanedioate-D-alanine + 1,6-anhydrous-N-Acetylmuramate in the cytosol. anhydrous-N-Acetylmuramyl-tetrapeptide amidase, no gene assigned.
- H2O + ATP + 1,6-anhydrous-N-Acetylmuramate => ADP + MurNAc 6-phosphate in the cytosol. 1,6-anhydrous-N-Acetylmuramate kinase, no gene assigned.
- ATP + 1,2-Dianteisopentadecanoyl-sn-glycerol <=> ADP + 1,2-dianteisopentadecanoyl-sn-glycerol 3-phosphate in the cytosol. anteisopentadecanoyl-Diacylglycerol kinase (EC 2.7.1.107), no gene assigned.
- CTP + 1,2-dianteisopentadecanoyl-sn-glycerol 3-phosphate => PPi + H+ + CDP-1,2-dianteisopentadecanoylglycerol in the cytosol. anteisopentadecanoyl-phosphatidate cytidylyltransferase (EC 2.7.7.41), no gene assigned.
- ATP + 1,2-Diisoheptadecanoyl-sn-glycerol <=> ADP + 1,2-diisoheptadecanoyl-sn-glycerol 3-phosphate in the cytosol. isoheptadecanoyl-Diacylglycerol kinase (EC 2.7.1.107), no gene assigned.
- CTP + 1,2-diisoheptadecanoyl-sn-glycerol 3-phosphate => PPi + H+ + CDP-1,2-diisoheptadecanoylglycerol in the cytosol. isoheptadecanoyl-phosphatidate cytidylyltransferase (EC 2.7.7.41), no gene assigned.
- H2O + two disacharide linked murein units, pentapeptide crosslinked tetrapeptide (A2pm->D-ala) (middle of chain) <=> D-Alanine + two disacharide linked murein units, tetrapeptide corsslinked tetrapeptide (A2pm->D-ala) (middle of chain) in the cytosol. murein D,D-carboxypeptidase (murein5px4p) (periplasm) (EC 3.4.16.4), no gene assigned.
- H2O + Ala-Ala <=> 2 D-Alanine in the cytosol. D-Ala-D-Ala dipeptidase (EC 3.4.17.14, 3.4.13.22), no gene assigned.
- H2O + two linked disacharide pentapeptide and tetrapeptide murein units (uncrosslinked, middle of chain) <=> D-Alanine + two linked disacharide tetrapeptide murein units (uncrosslinked, middle of chain) in the cytosol. murein D,D-carboxypeptidase (murein5p4p) (periplasm) (EC 3.4.16.4), no gene assigned.
- H2O + UDP-N-acetylmuramoyl-L-alanyl-D-gamma-glutamyl-meso-2,6-diaminopimelate-D-alanine <=> D-Alanine + UDP-N-acetylmuramoyl-L-alanyl-D-gamma-glutamyl-meso-2-6-diaminopimelate in the cytosol. UDP-N-acetylmuramoyl-L-alanyl-D-gamma-glutamyl-meso-2,6-diaminopimelate-D-alanine L,D-carboxypeptidase, no gene assigned.
- H2O + two disacharide linked murein units, tetrapeptide corsslinked tetrapeptide (A2pm->D-ala) (middle of chain) <=> two linked disacharide tetrapeptide murein units (uncrosslinked, middle of chain) in the cytosol. murein D,D-endopeptidase (murein4px4p) (periplasm), no gene assigned.
- H2O + ATP + Selenomethionine => Phosphate + PPi + H+ + Se-Adenosylselenomethionine in the cytosol. ATP:L-selenomethione S-adenosyltransferase (EC 2.5.1.6), no gene assigned.
- NADH + H+ + 2-Demethylmenaquinone 8 => NAD + 2-Demethylmenaquinol 8 in the cytosol. quinone reductase (EC 1.6.5.2, 1.6.5.3), no gene assigned.
- S-Adenosyl-L-methionine + 2-Demethylmenaquinol 8 <=> S-Adenosyl-homocysteine + H+ + Menaquinol 8 in the cytosol. S-adenosylmethione:2-demthylmenaquinole methyltransferase (menaquinone 8) (EC 2.1.1.163), no gene assigned.
- S-Adenosyl-L-methionine + Precorrin 1 <=> S-Adenosyl-homocysteine + Precorrin 2 in the cytosol. S-adenosyl-L-methionine:precorrin-1 C-methyltransferase (EC 2.1.1.107), no gene assigned.
- S-Adenosyl-L-methionine + 2 H+ + Cobalt-precorrin 2 <=> S-Adenosyl-homocysteine + Cobalt-precorrin 3 in the cytosol. Cobalt-precorrin-2 C(20)-methyltransferase (EC 2.1.1.151), no gene assigned.
- S-Adenosyl-L-methionine + UroporphyrinogenIII <=> S-Adenosyl-homocysteine + H+ + Precorrin 1 in the cytosol. S-adenosyl-L-methionine:uroporphyrinogen-III C-methyltransferase (EC 2.1.1.107), no gene assigned.
- 24 UDP-N-acetylglucosamine + Isohexadecanoyllipoteichoic acid (n=24), linked, unsubstituted <=> 24 UDP + Isohexadecanoyllipoteichoic acid (n=24), linked, N-acetyl-D-glucosamine in the cytosol. isohexadecanoyl-lipoteichoic acid synthesis (n=24), linked, N-acetylglucosamine substituted (EC 2.7.8.-), no gene assigned.
- PPi + Carboxyadenylated-MPT-synthases => ATP + MPT-Synthases in the cytosol. adenylyltransferase and sulfurtransferase MOCS3 (EC 2.7.7.80), no gene assigned.
- ATP + 1,2-Diacyl-sn-glycerol dioctadec-11-enoyl <=> ADP + 1,2-dioctadec-11-enoyl-sn-glycerol 3-phosphate in the cytosol. diacylglycerol kinase (n-C18:1) (EC 2.7.1.107), no gene assigned.
- CTP + 1,2-dioctadec-11-enoyl-sn-glycerol 3-phosphate => PPi + H+ + CDP-1,2-dioctadec-11-enoylglycerol in the cytosol. CDP-diacylglycerol synthetase (n-C18:1) (EC 2.7.7.41), no gene assigned.
- NAD + H+ + 2 Fe2+ <=> 2 fe3 + NADH in the cytosol. Fe2+:NAD+ oxidoreductase (EC 1.16.1.7), no gene assigned.
- NADH + H+ + 9-methyl-trans-dec-2-enoyl-ACP => NAD + 9-methyl-decanoyl-ACP in the cytosol. 9-methyl-trans-dec-2-enoyl-ACP:NAD+ oxidoreductase (A-specific) (EC 1.3.1.0), no gene assigned.
- ATP + 1,2-Diacyl-sn-glycerol dihexadec-9-enoyl => ADP + 1,2-dihexadec-9-enoyl-sn-glycerol 3-phosphate in the cytosol. diacylglycerol kinase (n-C16:1) (EC 2.7.1.107), no gene assigned.
- CTP + 1,2-dihexadec-9-enoyl-sn-glycerol 3-phosphate => PPi + H+ + CDP-1,2-dihexadec-9-enoylglycerol in the cytosol. CDP-diacylglycerol synthetase (n-C16:1) (EC 2.7.7.41), no gene assigned.
- NADPH + H+ + 9-methyl-3-oxo-decanoyl-ACP <=> NADP + 9-methyl-3-hydroxy-decanoyl-ACP in the cytosol. 9-methyl-3-oxo-decanoyl-ACP:NADP+ oxidoreductase (EC 1.1.1.0), no gene assigned.
- Phosphate + Maltohexaose <=> Glucose-1-phosphate + Maltopentaose in the cytosol. Maltodextrin phosphorylase (maltohexaose), no gene assigned.
- Phosphate + Glycogen <=> Glucose-1-phosphate + glycogen(n-1) in the cytosol. 1,4-alpha-glucan-branching enzyme, no gene assigned.
- Phosphate + Maltopentaose <=> Glucose-1-phosphate + Maltotetraose in the cytosol. Maltodextrin phosphorylase (maltopentaose), no gene assigned.
- Phosphate + Maltotetraose => Glucose-1-phosphate + Amylotriose in the cytosol. maltodextrin phosphorylase (EC 2.4.1.1), no gene assigned.
- ADPglucose + glycogen(n-1) <=> ADP + Glycogen in the cytosol. glycogen synthase (ADPGlc) (EC 2.4.1.21), no gene assigned.
- Maltopentaose => Amylose in the cytosol. alpha-amylase, no gene assigned.
- Amylose => Glycogen in the cytosol. 1,4-alpha-glucan branching enzyme (EC 2.4.1.18), no gene assigned.
- NADPH + H+ + 8-methyl-3-oxo-nonanoyl-ACP <=> NADP + 8-methyl-3-hydroxy-nonanoyl-ACP in the cytosol. 8-methyl-3-oxo-nonanoyl-ACP:NADP+ oxidoreductase (EC 1.1.1.0), no gene assigned.
- H+ + Octadecenoyl-ACP + 1-octadec-11-enoyl-sn-glycerol 3-phosphate => ACP + 1,2-dioctadec-11-enoyl-sn-glycerol 3-phosphate in the cytosol. 1-octadec-7-enoyl-sn-glycerol 3-phosphate O-acyltransferase (n-C18:1) (EC 2.3.1.51), no gene assigned.
- H2O + gly-pro-L => Glycine + L-Proline in the cytosol. methionyl aminopeptidase, no gene assigned.
- L-Proline + Ubiquinone-8 => H+ + 1-Pyrroline-5-carboxylate + Ubiquinol-8 in the cytosol. proline oxidase (EC 1.5.1.2), no gene assigned.
- L-Lysine + 8-Amino-7-oxononanoate <=> 7-8-Diaminononanoate + Allysine in the cytosol. L-lysine:8-amino-7-oxononanoate aminotransferase (EC 2.6.1.105), no gene assigned.
- H2O + 2-Acyl-sn-glycero-3-phosphoglycerol tetradec-7-enoyl => H+ + Glycerophosphoglycerol + tetradecenoate in the cytosol. Lysophospholipase L2 (2-acylglycerophosphoglycerol, n-C14:1) (EC 3.1.1.5), no gene assigned.
- D-mannose-6-phosphate <=> D-fructose-6-phosphate in the cytosol. D-mannose-6-phosphate aldose-ketose-isomerase (EC 5.3.1.8), no gene assigned.
- D-glucose-6-phosphate <=> D-fructose-6-phosphate in the cytosol. D-glucose-6-phosphate aldose-ketose-isomerase (EC 5.3.1.9), no gene assigned.
- NADH + H+ + 10-methyl-trans-undec-2-enoyl-ACP => NAD + 10-methyl-undecanoyl-ACP in the cytosol. 10-methyl-trans-undec-2-enoyl-ACP:NAD+ oxidoreductase (A-specific) (EC 1.3.1.0), no gene assigned.
- Glycolate + 2-Demethylmenaquinone 8 => Glyoxalate + 2-Demethylmenaquinol 8 in the cytosol. Glycolate oxidase, no gene assigned.
- H2O + NAD + Glyoxalate <=> NADH + 2 H+ + Oxalate in the cytosol. aldehyde dehydrogenase (glyoxylate, NAD), no gene assigned.
- NH3 + Glyoxalate => H2O + Iminoglycine in the cytosol. RXN-13329, no gene assigned.
- H2O + three disacharide linked murein units (tetrapeptide crosslinked tetrapeptide (A2pm->D-ala) & tetrapeptide corsslinked tetrapeptide (A2pm->D-ala)) (middle of chain) <=> three disacharide linked murein units (tetrapeptide crosslinked tetrapeptide (A2pm->D-ala), one uncrosslinked tetrapaptide) (middle of chain) in the cytosol. murein D,D-endopeptidase (murein4px4px4p) (periplasm), no gene assigned.
- S-Dihydroorotate + Menaquinone 8 => Orotate + Menaquinol 8 in the cytosol. dihydroorotic acid (menaquinone-8) (EC 1.3.3.1), no gene assigned.
- Ubiquinone-8 + (9Z,7'Z,9'Z)-7,8-dihydro-psi,psi-carotene <=> 7,9,7',9'-Tetra-cis-lycopene + Ubiquinol-8 in the cytosol. zeta-carotene desaturase, no gene assigned.
- FAD + Dehydrosqualene <=> FADH2 + (6E,8E,10E,12E,14E,18E)-2,6,10,15,19,23-hexamethyltetracosa-2,6,8,10,12,14,18,22-octaene in the cytosol. 4,4'-diapophytoene:FAD oxidoreductase (EC 1.3.8.2), no gene assigned.
- FAD + (6E,8E,10E,12E,14E,18E)-2,6,10,15,19,23-hexamethyltetracosa-2,6,8,10,12,14,18,22-octaene <=> FADH2 + (6E,8E,10E,12E,14E,16E,18E)-2,6,10,15,19,23-hexamethyltetracosa-2,6,8,10,12,14,16,18,22-nonaene in the cytosol. 4,4'-diapophytoene:FAD oxidoreductase (EC 1.3.8.2), no gene assigned.
- FAD + (6E,8E,10E,12E,14E,16E,18E)-2,6,10,15,19,23-hexamethyltetracosa-2,6,8,10,12,14,16,18,22-nonaene <=> FADH2 + 4,4'-Diaponeurosporene in the cytosol. 4,4'-diapophytoene:FAD oxidoreductase (EC 1.3.8.2), no gene assigned.
- Maltose + Maltohexaose <=> D-Glucose + Maltoheptaose in the cytosol. Amylomaltase (maltohexaose) (EC 2.4.1.25), no gene assigned.
- H2O + LACT <=> D-Glucose + Galactose in the cytosol. Lactose galactohydrolase (EC 3.2.1.108, 3.2.1.23), no gene assigned.
- D-Glucose => D-Fructose in the cytosol. D-glucose aldose-ketose-isomerase (EC 5.3.1.5), no gene assigned.
- ATP + D-Fructose => ADP + H+ + D-fructose-6-phosphate in the cytosol. ATP:D-fructose 6-phosphotransferase (EC 2.7.1.4, 2.7.1.1), no gene assigned.
- UDP-glucose + D-Fructose <=> UDP + Sucrose in the cytosol. UDPglucose:D-fructose 2-alpha-D-glucosyltransferase (EC 2.4.1.13), no gene assigned.
- H2O + 6-Phosphosucrose <=> Phosphate + Sucrose in the cytosol. Sucrose-6-phosphate phosphohydrolase (EC 3.1.3.24), no gene assigned.
- H2O + 2-Acyl-sn-glycero-3-phosphoethanolamine tetradec-7-enoyl => H+ + Glycerophosphoethanolamine + tetradecenoate in the cytosol. Lysophospholipase L2 (2-acylglycerophosphoethanolamine, n-C14:1) (EC 3.1.1.5), no gene assigned.
- NADPH + H+ + 6-methyl-3-oxo-heptanoyl-ACP <=> NADP + 6-methyl-3-hydroxy-heptanoyl-ACP in the cytosol. 6-methyl-3-oxo-heptanoyl-ACP:NADP+ oxidoreductase (EC 1.1.1.0), no gene assigned.
- H2O + PPi => 2 Phosphate + H+ in the cytosol. diphosphate phosphohydrolase (EC 3.6.1.1), no gene assigned.
- NADPH + H+ + 14-methyl-3-oxo-hexa-decanoyl-ACP <=> NADP + 14-methyl-3-hydroxy-hexa-decanoyl-ACP in the cytosol. 14-methyl-3-oxo-hexa-decanoyl-ACP:NADP+ oxidoreductase (EC 1.1.1.0), no gene assigned.
- 14-methyl-3-hydroxy-hexa-decanoyl-ACP <=> H2O + 14-methyl-trans-hexa-dec-2-enoyl-ACP in the cytosol. 14-methyl-3-hydroxy-hexa-decanoyl-ACP hydro-lyase (EC 4.2.1.0), no gene assigned.
- NADH + H+ + 14-methyl-trans-hexa-dec-2-enoyl-ACP => NAD + 14-methyl-hexa-decanoyl-ACP in the cytosol. 14-methyl-trans-hexa-dec-2-enoyl-ACP:NAD+ oxidoreductase (A-specific) (EC 1.3.1.0), no gene assigned.
- 24 UDP-N-acetylglucosamine + Palmitoyllipoteichoic acid (n=24), linked, unsubstituted <=> 24 UDP + Palmitoyllipoteichoic acid (n=24), linked, N-acetyl-D-glucosamine in the cytosol. palmitoyl-lipoteichoic acid synthesis (n=24), linked, N-acetylglucosamine substituted (EC 2.7.8.-), no gene assigned.
- NADPH + H+ + 12-methyl-3-oxo-tridecanoyl-ACP <=> NADP + 12-methyl-3-hydroxy-tridecanoyl-ACP in the cytosol. 12-methyl-3-oxo-tridecanoyl-ACP:NADP+ oxidoreductase (EC 1.1.1.0), no gene assigned.
- ATP + CoA + fa11 => PPi + AMP + fa11coa in the cytosol. FACOAL170(ISO) (EC 6.2.1.3), no gene assigned.
- ATP + NH3 + Undecaprenyl-diphospho-N-acetylmuramoyl-(N-acetylglucosamine)-L-alanyl-D-glutamyl-L-lysyl-D-alanyl-D-alanine => ADP + Phosphate + H+ + Undecaprenyl-diphospho-N-acetylmuramoyl-(N-acetylglucosamine)-L-alanyl-D-glutaminyl-L-lysyl-D-alanyl-D-alanine in the cytosol. Undecaprenyl-diphospho-N-acetylmuramoyl-(N-acetylglucosamine)- (EC 6.3.1.2), no gene assigned.
- NADPH + H+ + 7-methyl-3-oxo-octanoyl-ACP <=> NADP + 7-methyl-3-hydroxy-octanoyl-ACP in the cytosol. 7-methyl-3-oxo-octanoyl-ACP:NADP+ oxidoreductase (EC 1.1.1.0), no gene assigned.
- 7-methyl-3-hydroxy-octanoyl-ACP <=> H2O + 7-methyl-trans-oct-2-enoyl-ACP in the cytosol. 7-methyl-3-hydroxy-octanoyl-ACP hydro-lyase (EC 4.2.1.0), no gene assigned.
- NADH + H+ + 7-methyl-trans-oct-2-enoyl-ACP => NAD + 7-methyl-octanoyl-ACP in the cytosol. 7-methyl-trans-oct-2-enoyl-ACP:NAD+ oxidoreductase (A-specific) (EC 1.3.1.0), no gene assigned.
- Succinate + Ubiquinone-8 => Fumarate + Ubiquinol-8 in the cytosol. fumarate reductase complex (i.e. FRD, involved in anaerobic respiration, repressed in aerobic respiration) (EC 1.3.5.1, 1.3.99.1), no gene assigned.
- NADP + GDP-L-rhamnose <=> NADPH + H+ + GDP-4-oxo-L-rhamnose in the cytosol. dTDP-6-deoxy-L-mannose:NADP+ 4-oxidoreductase (EC 1.1.1.133), no gene assigned.
- NADPH + H+ + Ubiquinone-8 => NADP + Ubiquinol-8 in the cytosol. quinone reductase (EC 1.6.5.2, 1.6.99.6), no gene assigned.
- ATP + PPi + H+ <=> ADP + Triphosphate in the cytosol. polyphosphate kinase (EC 2.7.4.1), no gene assigned.
- AMP + Triphosphate <=> ADP + PPi in the cytosol. adenylate kinase (Inorganic triphosphate), no gene assigned.
- 2 ATP + Reduced-Flavoproteins + 2 Cbi(II) <=> 3 H+ + 2 Triphosphate + 2 Adenosyl cobinamide + Oxidized-Flavoproteins in the cytosol. rxn42230_-_c0_c0 (EC 2.5.1.17), no gene assigned.
- NADP + Hg <=> NADPH + H+ + Hg2+ in the cytosol. Hg:NADP+ oxidoreductase (EC 1.16.1.1), no gene assigned.
- H+ + dATP + GMP <=> GDP + dADP in the cytosol. guanylate kinase (GMP:dATP), no gene assigned.
- NAD + 6-Phospho-D-gluconate => NADH + CO2 + D-Ribulose5-phosphate in the cytosol. rxn11040 (EC 1.1.1.44, 1.1.1.343), no gene assigned.
- D-Arabinose5-phosphate <=> D-Ribulose5-phosphate in the cytosol. D-arabinose-5-phosphate aldose-ketose-isomerase (EC 5.3.1.13), no gene assigned.
- ATP + 1,2-Diacyl-sn-glycerol didodecanoyl => ADP + 1,2-didodecanoyl-sn-glycerol 3-phosphate in the cytosol. diacylglycerol kinase (n-C12:0) (EC 2.7.1.107), no gene assigned.
- CTP + 1,2-didodecanoyl-sn-glycerol 3-phosphate => PPi + H+ + CDP-1,2-didodecanoylglycerol in the cytosol. CDP-diacylglycerol synthetase (n-C12:0) (EC 2.7.7.41), no gene assigned.
- 24 UDP-N-acetylglucosamine + Stearoyllipoteichoic acid (n=24), linked, unsubstituted <=> 24 UDP + Stearoyllipoteichoic acid (n=24), linked, N-acetyl-D-glucosamine in the cytosol. stearoyl-lipoteichoic acid synthesis (n=24), linked, N-acetylglucosamine substituted (EC 2.7.8.-), no gene assigned.
- NADPH + H+ + 10-methyl-3-oxo-undecanoyl-ACP <=> NADP + 10-methyl-3-hydroxy-undecanoyl-ACP in the cytosol. 10-methyl-3-oxo-undecanoyl-ACP:NADP+ oxidoreductase (EC 1.1.1.0), no gene assigned.
- H2O + 5-Hydroxyisourate => CO2 + H+ + (R)-Allantoin in the cytosol. rxn04132, no gene assigned.
- ATP + 1,2-Diisohexadecanoyl-sn-glycerol => ADP + 1,2-diisohexadecanoyl-sn-glycerol 3-phosphate in the cytosol. isohexadecanoyl-Diacylglycerol kinase (EC 2.7.1.107), no gene assigned.
- CTP + 1,2-diisohexadecanoyl-sn-glycerol 3-phosphate => PPi + H+ + CDP-1,2-diisohexadecanoylglycerol in the cytosol. isohexadecanoyl-phosphatidate cytidylyltransferase (EC 2.7.7.41), no gene assigned.
- ATP + CoA + fa6 => PPi + AMP + fa6coa in the cytosol. FACOAL160(ISO) (EC 6.2.1.3), no gene assigned.
- NADH + H+ + 6-methyl-trans-oct-2-enoyl-ACP => NAD + 6-methyl-octanoyl-ACP in the cytosol. 6-methyl-trans-oct-2-enoyl-ACP:NAD+ oxidoreductase (A-specific) (EC 1.3.1.0), no gene assigned.
- NADPH + H+ + 2-Demethylmenaquinone 8 => NADP + 2-Demethylmenaquinol 8 in the cytosol. quinone reductase (EC 1.6.5.2, 1.6.99.6), no gene assigned.
- ATP + CoA + fa3 => PPi + AMP + fa3coa in the cytosol. FACOAL150(ISO) (EC 6.2.1.3), no gene assigned.
- Malonyl-acyl-carrierprotein- + S-Adenosyl-L-methionine => S-Adenosyl-homocysteine + Malonyl-acp-methyl-ester in the cytosol. rxn41452_-_c0_c0 (EC 2.1.1.197), no gene assigned.
- NADH + H+ + 6-methyl-trans-hept-2-enoyl-ACP => NAD + 6-methyl-heptanoyl-ACP in the cytosol. 6-methyl-trans-hept-2-enoyl-ACP:NAD+ oxidoreductase (A-specific) (EC 1.3.1.0), no gene assigned.
- H2O + 2-tetradec-7-enoyl-sn-glycerol 3-phosphate => 2 H+ + Glycerol-3-phosphate + tetradecenoate in the cytosol. Lysophospholipase L2 (2-acylglycerophosphotidate, n-C14:1) (EC 3.1.1.5), no gene assigned.
- ATP + Phosphate <=> ADP + PPi in the cytosol. polyphosphate kinase (EC 2.7.4.1), no gene assigned.
- Glycolate + Ubiquinone-8 => Glyoxalate + Ubiquinol-8 in the cytosol. Glycolate oxidase, no gene assigned.